UMP biosynthesis via salvage pathway in Bacillus pumilus (strain SAFR-032)

Class: Pyrimidine metabolism

Sub-pathway: UMP from uracil
Step 1 of 1: Uracil phosphoribosyltransferase, gene upp (BPUM_3334), UniProt A8FIC0, EC 2.4.2.9
  UMP + diphosphate = 5-phospho-alpha-D-ribose 1-diphosphate + uracil [RHEA:13017]
  Cofactors: Mg(2+)
  Regulation: Allosterically activated by GTP.
  Function: Catalyzes the conversion of uracil and 5-phospho-alpha-D-ribose 1-diphosphate (PRPP) to UMP and diphosphate.
  Evidence for the pathway: by sequence model

Sub-pathway: UMP from uridine
Step 1 of 1: Uridine kinase, gene udk (BPUM_2369), UniProt A8FFL8, EC 2.7.1.48
  uridine + ATP = UMP + ADP + H(+) [RHEA:16825]
  cytidine + ATP = CMP + ADP + H(+) [RHEA:24674]
  Location: Cytoplasm
  Evidence for the pathway: by sequence model
